Glycerol degradation via glycerol kinase pathway in Mycoplasmoides genitalium (strain ATCC 33530 / DSM 19775 / NCTC 10195 / G37) (Mycoplasma genitalium)

Class: Polyol metabolism

Sub-pathway: sn-glycerol 3-phosphate from glycerol
Step 1 of 1: Glycerol kinase, gene glpK (MG038), UniProt P47284, EC 2.7.1.30
  glycerol + ATP = sn-glycerol 3-phosphate + ADP + H(+) [RHEA:21644]
  Regulation: Inhibited by fructose 1,6-bisphosphate (FBP).
  Evidence for the pathway: by sequence model

Sub-pathway: glycerone phosphate from sn-glycerol 3-phosphate (aerobic route)
Step 1 of 1: Glycerol 3-phosphate oxidase, gene MG039, UniProt P47285, EC 1.1.3.21
  sn-glycerol 3-phosphate + O2 => dihydroxyacetone phosphate + H2O2 [RHEA:18369]
  Cofactors: FAD
  Location: Cytoplasm. Cell membrane; Lipid-anchor
  Evidence for the pathway: by similarity
